# CCDC68
Organism: Homo sapiens
Identifier: Q9H2F9
Protein name: Coiled-coil domain-containing protein 68

Regulation collected from pathway and interaction resources:
1. AR (Androgen receptor) regulates transcription of CCDC68 [HTRIdb; PMID 20610535]
2. Binding partners, no direction known: CEP170 [HINT, IntAct; PMID 28422092, 33961781]; TFIP11 [HuRI, IntAct; PMID 25416956, 31515488, 32296183]

Intercellular roles and location: intracellular